EC 3.4.22.37: gingipain R (BRENDA) (part 5 of 6)
Names used in Porphyromonas gingivalis: Arg-gingipain [Fujimura 1998, Baba 2001, Houle 2003, Abe 2004, Rangarajan 2005, Bialas 2006, Cronan 2006, Smalley 2007, Into 2006, Yun 2007, Sheets 2006, Seers 2006, Saiki 2007, Roy 2006, Stathopoulou 2009a, Taiyoji 2009, Kantyka 2009, Saiki 2010, Haruyama 2009, Furuta 2009, Monteiro 2009, Fitzpatrick 2009, Inomata 2009, Giacaman 2009, Li 2010]; Arg-gingipain [Taniguchi 2014, Bao 2014, Kataoka 2014, Froehlich 2013, Haraguchi 2014, Pourhajibagher 2017]; arginine-gingipain [Fujimura 1998, Stathopoulou 2009a]; Arginine-specific gingipain [Fujimura 1998, Sroka 2001, Ally 2003, Smalley 2004, Uehara 2005, Kishimoto 2006, Uehara 2008b, Veillard 2013, Kataoka 2014, van der Post 2013, Nakayama 2015, Palm 2015]; RGP [Fujimura 1998, Baba 2001, Abe 2004, Imamura 2004, Uehara 2005, Bialas 2006, Kishimoto 2006, Hashimoto 2006, Uehara 2008b, Bania 2008, Stathopoulou 2009a, Taiyoji 2009, Saiki 2010, Furuta 2009, Inomata 2009, Giacaman 2009, Smalley 2011, Taniguchi 2014, Taiyoji 2013, Kataoka 2014, Haraguchi 2014]; Arginine-specific cysteine protease [Sroka 2001, Banbula 2001, Baba 2001, Imamura 2001]; HRgpA [Sroka 2001, Ally 2003, Krauser 2002, Eichinger 1999, Imamura 2001, Mezyk-Kopec 2005, Uehara 2005, Cronan 2006, Smalley 2007, Popadiak 2007, Uehara 2008a, Uehara 2008b, Kantyka 2009, Smalley 2011]; RgpB [Sroka 2001, Ally 2003, Banbula 2001, Krauser 2002, Imamura 2001, Smalley 2004, Mezyk-Kopec 2005, Rangarajan 2005, Uehara 2005, Cronan 2006, Into 2006, Yun 2007, Kato 2007, Sheets 2006, Seers 2006, Popadiak 2007, Roy 2006, Uehara 2008a, Boisvert 2008, Uehara 2008b, Kato 2008, Stathopoulou 2009a, Kantyka 2009, Stathopoulou 2009b, Kuboniwa 2009]; RgpB [Haruyama 2009, Monteiro 2009, Li 2010, Skottrup 2011, Toh 2011, Dashper 2012, Veillard 2015, Jayaprakash 2014, Jung 2015, Chen 2013, de Diego 2013, van der Post 2013, Nakayama 2015, Palm 2015, Dou 2015]; gingipain-R [Ally 2003]; arginine gingipain [Krauser 2002, Jayaprakash 2014]; Arg-specific cysteine protease [Eichinger 1999]; RgB [Eichinger 1999]; Arg-gingivain-specific proteinase [Houle 2003]; arginine-specific cysteine proteinase [Potempa 1998, Haraguchi 2014]; gingipain R2 (two different enzymes gingipain R exist in Porphyromonas gingivalis, that are encoded by related but individual genes) [Potempa 1998]; RGP-2 [Potempa 1998, Banbula 1998]; gingipain R2 [Banbula 1998, Dou 2015]; RgpA [Smalley 2004, Liu 2004, Veith 2004, Rangarajan 2005, Into 2006, Yun 2007, Yasaki-Inagaki 2006, Kato 2007, Sheets 2006, Popadiak 2007, Roy 2006, Boisvert 2008, Kato 2008, Stathopoulou 2009a, Stathopoulou 2009b, Kuboniwa 2009, Haruyama 2009, Monteiro 2009, Toh 2011, Dashper 2012, Jayaprakash 2014, Jung 2015, Nakayama 2015, Palm 2015, Dou 2015]
Names used in Porphyromonas gingivalis: Arg-specific gingipain protease [Abe 2004]; arginine-specific gingipain proteinase [Liu 2004]; the enzyme belongs to the peptidase family C25, clan CD [Imamura 2004]; RgpA proteinase [Veith 2004]; Rgp proteinase [Naito 2006]; Arg-gingipain (cysteine proteinase) [Hashimoto 2006]; Arg-gingipain (cysteine protease) [Yasaki-Inagaki 2006, Popadiak 2007]; Arg-gingipain A [Kato 2007, Boisvert 2008, Stathopoulou 2009b, Kuboniwa 2009, Monteiro 2009]; Arg-gingipain B [Kato 2007, Stathopoulou 2009b, Kuboniwa 2009, Chen 2013, van der Post 2013]; arginine-X specific cysteine proteinase [Kato 2007]; HRgpA (isoform encoded by the rgpA gene) [Sheets 2006]; HrgpB (isoform encoded by the rgpB gene) [Sheets 2006]; mt-RgpA (membrane type of enzyme, isoform encoded by the rgpA gene) [Sheets 2006]; mt-RgpB (isoform encoded by the rgpB gene) [Sheets 2006]; RgpA(cat) (isoform encoded by the rgpA gene) [Sheets 2006]; Arg-ginigipain A [Belibasakis 2007]; Arg-ginigipain B [Belibasakis 2007]; Arg-X proteinase [Belibasakis 2007]; Arg-gingipain (cysteine proteinases, products of the genes rgpA and rgpB) [Andrian 2006]; gingipain [Uehara 2008a]; Arg-gingipains B [Boisvert 2008]; arginine-specific gingipain 2 [Uehara 2008b]; high-molecular-mass arginine-specific gingipain [Uehara 2008b]; Arg-specific cysteine proteinase gingipain [Bania 2008]; gingipain R [Bania 2008, Kato 2008, Maisetta 2011, Smalley 2011]; HRgpA (high molecular weight form containing both catalytic and adhesin subunit) [Fitzpatrick 2009]; RgpB (low molecular weight form containing only the catalytic domain and a small C-terminal segment) [Fitzpatrick 2009]; high molecular weight gingipain A [Veillard 2013]; HRgpA (isoform) [Veillard 2013, Ruggiero 2013, Froehlich 2013]; low molecular weight gingipain B [Veillard 2013]; RgpB (isoform) [Veillard 2013, Ruggiero 2013, Froehlich 2013]; arginine-specific gingipain B [Ruggiero 2013]; high molecular mass arginine-specific gingipain A [Ruggiero 2013]; Arg-specific cysteine proteinase [Taniguchi 2014]; Arg-specific gingipain [Taiyoji 2013]; Arg gingipain [Jung 2015]; Arg-X-specific Arg gingipain [Jung 2015]; gingipain B [de Diego 2013]; gingipain R1 [Dou 2015]

Protein in Porphyromonas gingivalis HG66: gingipain R2, i.e. RgpB, isozyme II [Eichinger 1999]; Q51844 (gene rgp-1, enzyme gingipain R1; Q51844: gene rgpB/rgp-2 gene, enzyme gingipain R2, 4 isoforms I-IV that are indistinguishable with regard to stability, pH-optima, kinetic characteristics and proteolytic activity) [Potempa 1998]; studied in [Uehara 2005, Bialas 2006, Smalley 2007, Veillard 2013, Chen 2013, van der Post 2013]
Natural substrates and products in Porphyromonas gingivalis HG66: protein + H2O -> peptides [Eichinger 1999, Potempa 1998]; human protease-activated receptor PAR-1 + H2O -> ? (PAR-1 activation on epithelial cells) [Uehara 2005]; gingipains cleave a broad range of in-host proteins and are key virulence factors in the onset and development of human adult periodontitis, the enzyme stimulates production of hepatocyte growth factor, i.e. scatter factor, through protease-activated receptors in human gingival fibroblasts in culture, overview [Uehara 2005]; gingipains are essential for bacterial virulence and survival [Bialas 2006]; oxyhaemoglobin + H2O -> methaemoglobin (data indicate direct product formation without the occurrence of intermediates, reaction required for the formation the the my-oxo heam dimer containing black pigment) [Smalley 2007]; HRgpA-mediated downregulation and RgpB-mediated upregulation of production of interleukin-8, occurs through protease-activated receptors, PAR-1 and PAR-2, signalling, RgpB-mediated upregulation of IL-8 production occurs through nuclear factor-kappa B, which does not affect HRgpA-mediated downregulation, overview. Gingipains preferentially suppress IL-8, resulting in attenuation of the cellular recognition of bacteria, and as a consequence, sustain chronic inflammation [Uehara 2008b]; histatin 5 + H2O -> ? [Chen 2013]; Muc2 + H2O -> ? [van der Post 2013]
Substrates and products in Porphyromonas gingivalis HG66: alpha1-Antichymotrypsin + H2O -> ? (inactivation of the substrate) [Potempa 1998]; azocasein + H2O -> ? (synthetic chromogenic substrate) [Potempa 1998]; denatured type I collagen + H2O -> ? [Potempa 1998]; substrate specificity, no inactivation of native alpha1-proteinase inhibitor and native type I collagen [Potempa 1998]; human protease-activated receptor PAR-1 + H2O -> ? [Uehara 2005]; human protease-activated receptor PAR-2 + H2O -> ? [Uehara 2005]; gingipains are cysteine proteinases cleaving a broad range of in-host proteins [Uehara 2005]; role of the Sn binding pocket, molecular basis for substrate specificity, overview [Bialas 2006]; N-p-tosyl-Gly-Pro-Arg-4-nitroanilide + H2O -> N-p-tosyl-Gly-Pro-Arg + 4-nitroaniline [Bialas 2006]; oxyhaemoglobin + H2O -> methaemoglobin + ? (data indicate direct product formation without the occurrence of intermediates) [Smalley 2007]; Azocoll + H2O -> ? [Veillard 2013]; Nalpha-benzoyl-L-arginine 4-nitroanilide + H2O -> Nalpha-benzoyl-L-arginine + 4-nitroaniline [Veillard 2013]; Z-Arg-7-amido-4-methylcoumarin + H2O -> Z-Arg + 7-amino-4-methylcoumarin [Veillard 2013]; N-alpha-benzoyl-DL-arginine-4-nitroanilide + H2O -> N-alpha-benzoyl-DL-arginine + 4-nitroaniline [Chen 2013]; AWTPTPTPLSTPSIIRTTGLRPYPSSVLI + H2O -> AWTPTPTPLSTPSIIR + TTGLRPYPSSVLI [van der Post 2013]

Protein in Porphyromonas gingivalis ATCC 33277: strain ATCC33277 [Baba 2001]; strain ATCC33277, wild-type and 4 enzyme-deficient mutants, isozymes gingipains A and B, encoded by the genes rgpA and rgpB [Houle 2003]; rgpB (B2RKU0) (strain ATCC33277, gene rgpB gene, enzyme gingipain R2, 4 isoforms I-IV that are indistinguishable with regard to stability, pH-optima, kinetic characteristics and proteolytic activity) [Potempa 1998]; studied in [Kato 2008, Taiyoji 2013, Jayaprakash 2014, Jung 2015, Kataoka 2014, Haraguchi 2014, Palm 2015]; PGN_1376 (B2RKK0) [Taniguchi 2014]; rgpA (P28784) (isoform HRgpA) [Froehlich 2013]
Natural substrates and products in Porphyromonas gingivalis ATCC 33277: integrin subunit alpha2 + H2O -> ? [Baba 2001]; integrin subunit beta1 + H2O -> ? [Baba 2001]; integrin subunit beta3 + H2O -> ? [Baba 2001]; enzyme disrupts interaction between fibronectin and integrin in human fibroblasts, leading to cell death of detached fibroblasts, which contributes to the tissue damage in periodontal disease caused by Porphyromonas gingivalis [Baba 2001]; profibronectin + H2O -> fibronectin + ? [Baba 2001]; Collagen type I + H2O -> ? (not the purified isoforms, enzyme probably needs to be attached to the cell surface) [Houle 2003]; additional information; comment, then products: gingipains reduce cyclin expression and cause early G1 arrest, leading to the inhibition of cellular proliferation in murine ST2 osteoblastic/stromal cells, overview (not stated) [Kato 2008]; CXCL8 + H2O -> ? [Jayaprakash 2014]
Substrates and products in Porphyromonas gingivalis ATCC 33277: Gelatin + H2O -> ? (purified isozymes) [Houle 2003]; gingipains reduce cyclin expression and cause early G1 arrest, leading to the inhibition of cellular proliferation in murine ST2 osteoblastic/stromal cells, overview; products: (not stated) [Kato 2008]; Z-Phe-Arg-7-amido-4-methylcoumarin + H2O -> Z-Phe-Arg + 7-amino-4-methylcoumarin [Taniguchi 2014, Taiyoji 2013]; N-alpha-benzoyl-DL-arginine-4-nitroanilide + H2O -> N-alpha-benzoyl-DL-arginine + 4-nitroaniline [Kataoka 2014, Froehlich 2013, Haraguchi 2014, Palm 2015]

Protein in Porphyromonas gingivalis A7436: enzyme forms HRgpA and RgpB [Sroka 2001]
Natural substrates and products in Porphyromonas gingivalis A7436: hemopexin + H2O -> hemin + ? (product: products of 23 kDa and 40 kDa in serum) [Sroka 2001]; transferrin + H2O -> hemin + ? (slight truncation of the polypeptide chain in serum) [Sroka 2001]
Substrates and products in Porphyromonas gingivalis A7436: alpha chains of haptoglobin + H2O -> ? (low activity, hemoglobin protects) [Sroka 2001]; hemopexin + H2O -> hemin + ? (product: products of 23 kDa and 47 kDa) [Sroka 2001]; transferrin + H2O -> hemin + ? [Sroka 2001]

Protein in Porphyromonas gingivalis W83: rgpB (P95493) [de Diego 2013, Dou 2015]; rgpB (P95493) (isoform RgpB) [Froehlich 2013]
Substrates and products in Porphyromonas gingivalis W83: N-alpha-benzoyl-DL-arginine-4-nitroanilide + H2O -> N-alpha-benzoyl-DL-arginine + 4-nitroaniline [Froehlich 2013]

References:
[Fujimura 1998] Fujimura, S.; Hirai, K.; Shibata, Y.; Nakayama, K.; Nakamura, T. Comparative properties of envelope-associated arginine-gingipains and lysine-gingipain of Porphyromonas gingivalis (1998), FEMS Microbiol. Lett., 163, 173-179.
[Sroka 2001] Sroka, A.; Sztukowska, M.; Potempa, J.; Travis, J.; Genco, C.A. Degradation of host heme proteins by lysine- and arginine-specific cysteine proteinases (gingipains) of Porphyromonas gingivalis (2001), J. Bacteriol., 183, 5609-5616.
[Ally 2003] Ally, N.; Whisstock, J.C.; Sieprawska-Lupa, M.; Potempa, J.; Le Bonniec, B.F.; Travis, J.; Pike, R.N. Characterization of the specificity of arginine-specific gingipains from Porphyromonas gingivalis reveals active site differences between different forms of the enzymes (2003), Biochemistry, 42, 11693-11700.
[Banbula 2001] Banbula, A.; Mak, P.; Smoluch, M.; Travis, J.; Potempa, J. Arginine-specific cysteine proteinase from Porphyromonas gingivalis as a convenient tool in protein chemistry (2001), Biol. Chem., 382, 1399-1404.
[Baba 2001] Baba, A.; Abe, N.; Kadowaki, T.; Nakanishi, H.; Ohishi, M.; Asao, T.; Yamamoto, K. Arg-gingipain is responsible for the degradation of cell adhesion molecules of human gingival fibroblasts and their death induced by Porphyromonas gingivalis (2001), Biol. Chem., 382, 817-824.
[Krauser 2002] Krauser, A.; Potempa, J.; Travis, J.; Powers, J.C. Inhibition f arginie gingipains (RgpB and HRgpA) with benzamidine inhibitors: zinc increases inhibitory potency (2002), Biol. Chem., 383, 1193-1198.
[Eichinger 1999] Eichinger, A.; Beisel, H.G.; Jacob, U.; Huber, R.; Medrano, F.J.; Banbula, A.; Potempa, J.; Travis, J.; Bode, W. Crystal structure of gingipain R: an Arg-specific bacterial cysteine proteinase with caspase-like fold (1999), EMBO J., 18, 5453-5462.
[Houle 2003] Houle, M.A.; Grenier, D.; Plamodon, P.; Nakayama, K. The collagenase activity of Porphyromonas gingivalis is due to Arg-gingipain (2003), FEMS Microbiol. Lett., 221, 181-185.
[Potempa 1998] Potempa, J.; Mikolajczyk-Pawlinska, J.; Brassell, D.; Nelson, D.; Thogersen, I.B.; Enghild, J.J.; Travis, J. Comparative properties of two cysteine proteinases (gingipains R), the products of two related but individual genes of Porphyromonas gingivalis (1998), J. Biol. Chem., 273, 21648-21657.
[Imamura 2001] Imamura, T.; Banbula, A.; Pereira, P.J.B.; TRavis, J.; Potempa, J. Activation of human prothrombin by arginine-specific cysteine proteinases (gingipain R) from POrphyromonas gingivalis (2001), J. Biol. Chem., 276, 18984-18991.
[Banbula 1998] Banbula, A.; Potempa, J.; Travis, J.; Bode, W.; Medrano, F.J. Crystallization and preliminary X-ray diffraction analysis of gingipain R2 from Porphyromonas gingivalis in complex with H-D-Phe-Phe-Arg-chloromethylketone (1998), Protein Sci., 7, 1259-1261.
[Smalley 2004] Smalley, J.W.; Thomas, M.F.; Birss, A.J.; Withnall, R.; Silver, J. A combination of both arginine- and lysine-specific gingipain activity of Porphyromonas gingivalis is necessary for the generation of the micro-oxo bishaem-containing pigment from haemoglobin (2004), Biochem. J., 379, 833-840.
[Abe 2004] Abe, N.; Baba, A.; Takii, R.; Nakayama, K.; Kamaguchi, A.; Shibata, Y.; Abiko, Y.; Okamoto, K.; Kadowaki, T.; Yamamoto, K. Roles of Arg- and Lys-gingipains in coaggregation of Porphyromonas gingivalis: identification of its responsible molecules in translation products of rgpA, kgp, and hagA genes (2004), Biol. Chem., 385, 1041-1047.
[Liu 2004] Liu, X.; Sroka, A.; Potempa, J.; Genco, C.A. Coordinate expression of the Porphyromonas gingivalis lysine-specific gingipain proteinase, Kgp, arginine-specific gingipain proteinase, RgpA, and the heme/hemoglobin receptor, HmuR (2004), Biol. Chem., 385, 1049-1057.
[Imamura 2004] Imamura, T.; Potempa, J.; Travis, J. Gingipain R (2004), Handbook of Proteolytic Enzymes (Barrett, A. J. ; Rawlings, N. D. ; Woessner, J. F. ; eds. ), 2, 1319-1328.
[Veith 2004] Veith, P.D.; Chen, Y.Y.; Reynolds, E.C. Porphyromonas gingivalis RgpA and Kgp proteinases and adhesins are C terminally processed by the carboxypeptidase CPG70 (2004), Infect. Immun., 72, 3655-3657.
[Mezyk-Kopec 2005] Mezyk-Kopec, R.; Bzowska, M.; Potempa, J.; Bzowska, M.; Jura, N.; Sroka, A.; Black, R.A.; Bereta, J. Inactivation of membrane tumor necrosis factor alpha by gingipains from Porphyromonas gingivalis (2005), Infect. Immun., 73, 1506-1514.
[Rangarajan 2005] Rangarajan, M.; Hashim, A.; Aduse-Opoku, J.; Paramonov, N.; Hounsell, E.F.; Curtis, M.A. Expression of Arg-gingipain RgpB is required for correct glycosylation and stability of monomeric Arg-gingipain RgpA from Porphyromonas gingivalis W50 (2005), Infect. Immun., 73, 4864-4878.
[Uehara 2005] Uehara, A.; Muramoto, K.; Imamura, T.; Nakayama, K.; Potempa, J.; Travis, J.; Sugawara, S.; Takada, H. Arginine-specific gingipains from Porphyromonas gingivalis stimulate production of hepatocyte growth factor (scatter factor) through protease-activated receptors in human gingival fibroblasts in culture (2005), J. Immunol., 175, 6076-6084.
[Bialas 2006] Bialas, A.; Grembecka, J.; Krowarsch, D.; Otlewski, J.; Potempa, J.; Mucha, A. Exploring the Sn binding pockets in gingipains by newly developed inhibitors: structure-based design, chemistry, and activity (2006), J. Med. Chem., 49, 1744-1753.
[Kishimoto 2006] Kishimoto, M.; Yoshimura, A.; Naito, M.; Okamoto, K.; Yamamoto, K.; Golenbock, D.T.; Hara, Y.; Nakayama, K. Gingipains inactivate a cell surface ligand on Porphyromonas gingivalis that induces TLR2-and TLR4-independent signaling (2006), Microbiol. Immunol., 50, 315-325.
[Naito 2006] Naito, M.; Sakai, E.; Shi, Y.; Ideguchi, H.; Shoji, M.; Ohara, N.; Yamamoto, K.; Nakayama, K. Porphyromonas gingivalis-induced platelet aggregation in plasma depends on Hgp44 adhesin but not Rgp proteinase (2006), Mol. Microbiol., 59, 152-167.
[Cronan 2006] Cronan, C.A.; Potempa, J.; Travis, J.; Mayo, J.A. Inhibition of Porphyromonas gingivalis proteinases (gingipains) by chlorhexidine: synergistic effect of Zn(II) (2006), Oral Microbiol. Immunol., 21, 212-217.
[Smalley 2007] Smalley, J.W.; Birss, A.J.; Szmigielski, B.; Potempa, J. Sequential action of R- and K-specific gingipains of Porphyromonas gingivalis in the generation of the haem-containing pigment from oxyhemoglobin (2007), Arch. Biochem. Biophys., 465, 44-49.
[Hashimoto 2006] Hashimoto, M.; Kadowaki, T.; Tsukuba, T.; Yamamoto, K. Selective proteolysis of apolipoprotein B-100 by Arg-gingipain mediates atherosclerosis progression accelerated by bacterial exposure (2006), J. Biochem., 140, 713-723.
[Into 2006] Into, T.; Inomata, M.; Kanno, Y.; Matsuyama, T.; Machigashira, M.; Izumi, Y.; Imamura, T.; Nakashima, M.; Noguchi, T.; Matsushita, K. Arginine-specific gingipains from Porphyromonas gingivalis deprive protective functions of secretory leucocyte protease inhibitor in periodontal tissue (2006), Clin. Exp. Immunol., 145, 545-554.
[Yun 2007] Yun, L.W.; Decarlo, A.A.; Hunter, N. Blockade of protease-activated receptors on T cells correlates with altered proteolysis of CD27 by gingipains of Porphyromonas gingivalis (2007), Clin. Exp. Immunol., 150, 217-229.
[Yasaki-Inagaki 2006] Yasaki-Inagaki, Y.; Inagaki, S.; Yamada, S.; Okuda, K.; Ishihara, K. Production of protective antibodies against Porphyromonas gingivalis strains by immunization with recombinant gingipain domains (2006), FEMS Immunol. Med. Microbiol., 47, 287-295.
[Kato 2007] Kato, T.; Tsuda, T.; Omori, H.; Kato, T.; Yoshimori, T.; Amano, A. Maturation of fimbria precursor protein by exogenous gingipains in Porphyromonas gingivalis gingipain-null mutant (2007), FEMS Microbiol. Lett., 273, 96-102.
[Sheets 2006] Sheets, S.M.; Potempa, J.; Travis, J.; Fletcher, H.M.; Casiano, C.A. Gingipains from Porphyromonas gingivalis W83 synergistically disrupt endothelial cell adhesion and can induce caspase-independent apoptosis (2006), Infect. Immun., 74, 5667-5678.
[Seers 2006] Seers, C.A.; Slakeski, N.; Veith, P.D.; Nikolof, T.; Chen, Y.Y.; Dashper, S.G.; Reynolds, E.C. The RgpB C-terminal domain has a role in attachment of RgpB to the outer membrane and belongs to a novel C-terminal-domain family found in Porphyromonas gingivalis (2006), J. Bacteriol., 188, 6376-6386.
[Popadiak 2007] Popadiak, K.; Potempa, J.; Riesbeck, K.; Blom, A.M. Biphasic effect of gingipains from Porphyromonas gingivalis on the human complement system (2007), J. Immunol., 178, 7242-7250.
[Belibasakis 2007] Belibasakis, G.N.; Bostanci, N.; Hashim, A.; Johansson, A.; Aduse-Opoku, J.; Curtis, M.A.; Hughes, F.J. Regulation of RANKL and OPG gene expression in human gingival fibroblasts and periodontal ligament cells by Porphyromonas gingivalis: a putative role of the Arg-gingipains (2007), Microb. Pathog., 43, 46-53.
[Saiki 2007] Saiki, K.; Konishi, K. Identification of a Porphyromonas gingivalis novel protein sov required for the secretion of gingipains (2007), Microbiol. Immunol., 51, 483-491.
[Roy 2006] Roy, F.; Vanterpool, E.; Fletcher, H.M. HtrA in Porphyromonas gingivalis can regulate growth and gingipain activity under stressful environmental conditions (2006), Microbiology, 152, 3391-3398.
[Andrian 2006] Andrian, E.; Grenier, D.; Rouabhia, M. Porphyromonas gingivalis gingipains mediate the shedding of syndecan-1 from the surface of gingival epithelial cells (2006), Oral Microbiol. Immunol., 21, 123-128.
[Uehara 2008a] Uehara, A.; Imamura, T.; Potempa, J.; Travis, J.; Takada, H. Gingipains from Porphyromonas gingivalis synergistically induce the production of proinflammatory cytokines through protease-activated receptors with Toll-like receptor and NOD1/2 ligands in human monocytic cells (2008), Cell. Microbiol., 10, 1181-1189.
[Boisvert 2008] Boisvert, H.; Duncan, M.J. Clathrin-dependent entry of a gingipain adhesin peptide and Porphyromonas gingivalis into host cells (2008), Cell. Microbiol., 10, 2538-2552.
[Uehara 2008b] Uehara, A.; Naito, M.; Imamura, T.; Potempa, J.; Travis, J.; Nakayama, K.; Takada, H. Dual regulation of interleukin-8 production in human oral epithelial cells upon stimulation with gingipains from Porphyromonas gingivalis (2008), J. Med. Microbiol., 57, 500-507.
[Bania 2008] Bania, J.; Kubiak, A.; Wojtachnio, K.; Polanowski, A. Pancreatic secretory trypsin inhibitor acts as an effective inhibitor of cysteine proteinases gingipains from Porphyromonas gingivalis (2008), J. Periodont. Res., 43, 232-236.
[Kato 2008] Kato, T.; Tsuda, T.; Inaba, H.; Kawai, S.; Okahashi, N.; Shibata, Y.; Abiko, Y.; Amano, A. Porphyromonas gingivalis gingipains cause G(1) arrest in osteoblastic/stromal cells (2008), Oral Microbiol. Immunol., 23, 158-164.
[Stathopoulou 2009a] Stathopoulou, P.G.; Benakanakere, M.R.; Galicia, J.C.; Kinane, D.F. The host cytokine response to Porphyromonas gingivalis is modified by gingipains (2009), Oral Microbiol. Immunol., 24, 11-17.
[Taiyoji 2009] Taiyoji, M.; Shitomi, Y.; Taniguchi, M.; Saitoh, E.; Ohtsubo, S. Identification of proteinaceous inhibitors of a cysteine proteinase (an Arg-specific gingipain) from Porphyromonas gingivalis in rice grain, using targeted-proteomics approaches (2009), J. Proteome Res., 8, 5165-5174.
[Kantyka 2009] Kantyka, T.; Latendorf, T.; Wiedow, O.; Bartels, J.; Glaeser, R.; Dubin, G.; Schroeder, J.M.; Potempa, J.; Meyer-Hoffert, U. Elafin is specifically inactivated by RgpB from Porphyromonas gingivalis by distinct proteolytic cleavage (2009), Biol. Chem., 390, 1313-1320.
[Stathopoulou 2009b] Stathopoulou, P.; Galicia, J.; Benakanakere, M.; Garcia, C.; Potempa, J.; Kinane, D. Porphyromonas gingivalis induce apoptosis in human gingival epithelial cells through a gingipain-dependent mechanism (2009), BMC Microbiol., 9, 107.
[Kuboniwa 2009] Kuboniwa, M.; Amano, A.; Hashino, E.; Yamamoto, Y.; Inaba, H.; Hamada, N.; Nakayama, K.; Tribble, G.D.; Lamont, R.J.; Shizukuishi, S. Distinct roles of long/short fimbriae and gingipains in homotypic biofilm development by Porphyromonas gingivalis (2009), BMC Microbiol., 9, 105.
[Saiki 2010] Saiki, K.; Konishi, K. The role of Sov protein in the secretion of gingipain protease virulence factors of Porphyromonas gingivalis (2010), FEMS Microbiol. Lett., 302, 166-174.
[Haruyama 2009] Haruyama, K.; Yoshimura, A.; Naito, M.; Kishimoto, M.; Shoji, M.; Abiko, Y.; Hara, Y.; Nakayama, K. Identification of a gingipain-sensitive surface ligand of Porphyromonas gingivalis that induces Toll-like receptor 2- and 4-independent NF-kappaB activation in CHO cells (2009), Infect. Immun., 77, 4414-4420.
[Furuta 2009] Furuta, N.; Takeuchi, H.; Amano, A. Entry of Porphyromonas gingivalis outer membrane vesicles into epithelial cells causes cellular functional impairment (2009), Infect. Immun., 77, 4761-4770.
[Monteiro 2009] Monteiro, A.C.; Scovino, A.; Raposo, S.; Gaze, V.M.; Cruz, C.; Svensjoe, E.; Narciso, M.S.; Colombo, A.P.; Pesquero, J.B.; Feres-Filho, E.; Nguyen, K.A.; Sroka, A.; Potempa, J.; Scharfstein, J. Kinin danger signals proteolytically released by gingipain induce Fimbriae-specific IFN-gamma- and IL-17-producing T cells in mice infected intramucosally with Porphyromonas gingivalis (2009), J. Immunol., 183, 3700-3711.
[Fitzpatrick 2009] Fitzpatrick, R.E.; Aprico, A.; Wijeyewickrema, L.C.; Pagel, C.N.; Wong, D.M.; Potempa, J.; Mackie, E.J.; Pike, R.N. High molecular weight gingipains from Porphyromonas gingivalis induce cytokine responses from human macrophage-like cells via a nonproteolytic mechanism (2009), J. Innate Immun., 1, 109-117.
[Inomata 2009] Inomata, M.; Ishihara, Y.; Matsuyama, T.; Imamura, T.; Maruyama, I.; Noguchi, T.; Matsushita, K. Degradation of vascular endothelial thrombomodulin by arginine- and lysine-specific cysteine proteases from Porphyromonas gingivalis (2009), J. Periodontol., 80, 1511-1517.
[Giacaman 2009] Giacaman, R.A.; Asrani, A.C.; Ross, K.F.; Herzberg, M.C. Cleavage of protease-activated receptors on an immortalized oral epithelial cell line by Porphyromonas gingivalis gingipains (2009), Microbiology, 155, 3238-3246.
[Li 2010] Li, N.; Yun, P.; Nadkarni, M.; Ghadikolaee, N.; Nguyen, K.; Lee, M.; Hunter, N.; Collyer, C. Structure determination and analysis of a haemolytic gingipain adhesin domain from Porphyromonas gingivalis (2010), Mol. Microbiol., 76, 861-873.
[Skottrup 2011] Skottrup, P.D.; Leonard, P.; Kaczmarek, J.Z.; Veillard, F.; Enghild, J.J.; OKennedy, R.; Sroka, A.; Clausen, R.P.; Potempa, J.; Riise, E. Diagnostic evaluation of a nanobody with picomolar affinity toward the protease RgpB from Porphyromonas gingivalis (2011), Anal. Biochem., 415, 158-167.
[Toh 2011] Toh, E.C.; Dashper, S.G.; Huq, N.L.; Attard, T.J.; OBrien-Simpson, N.M.; Chen, Y.Y.; Cross, K.J.; Stanton, D.P.; Paolini, R.A.; Reynolds, E.C. Porphyromonas gingivalis cysteine proteinase inhibition by kappa-casein peptides (2011), Antimicrob. Agents Chemother., 55, 1155-1161.
[Dashper 2012] Dashper, S.G.; Pan, Y.; Veith, P.D.; Chen, Y.Y.; Toh, E.C.; Liu, S.W.; Cross, K.J.; Reynolds, E.C. Lactoferrin inhibits Porphyromonas gingivalis proteinases and has sustained biofilm inhibitory activity (2012), Antimicrob. Agents Chemother., 56, 1548-1556.
[Maisetta 2011] Maisetta, G.; Brancatisano, F.; Esin, S.; Campa, M.; Batoni, G. Gingipains produced by Porphyromonas gingivalis ATCC49417 degrade human-beta-defensin 3 and affect peptides antibacterial activity in vitro (2011), Peptides, 32, 1073-1077.
[Smalley 2011] Smalley, J.; Byrne, D.; Birss, A.; Wojtowicz, H.; Sroka, A.; Potempa, J.; Olczak, T. HmuY haemophore and gingipain proteases constitute a unique syntrophic system of haem acquisition by Porphyromonas gingivalis (2011), PLoS ONE, 6, e17182.
[Veillard 2013] Veillard, F.; Sztukowska, M.; Mizgalska, D.; Ksiazek, M.; Houston, J.; Potempa, B.; Enghild, J.J.; Thogersen, I.B.; Gomis-Rueth, F.X.; Nguyen, K.A.; Potempa, J. Inhibition of gingipains by their profragments as the mechanism protecting Porphyromonas gingivalis against premature activation of secreted proteases (2013), Biochim. Biophys. Acta, 1830, 4218-4228.
[Ruggiero 2013] Ruggiero, S.; Cosgarea, R.; Potempa, J.; Potempa, B.; Eick, S.; Chiquet, M. Cleavage of extracellular matrix in periodontitis: gingipains differentially affect cell adhesion activities of fibronectin and tenascin-C (2013), Biochim. Biophys. Acta, 1832, 517-526.
[Veillard 2015] Veillard, F.; Potempa, B.; Guo, Y.; Ksiazek, M.; Sztukowska, M.N.; Houston, J.A.; Koneru, L.; Nguyen, K.A.; Potempa, J. Purification and characterisation of recombinant His-tagged RgpB gingipain from Porphymonas gingivalis (2015), Biol. Chem., 396, 377-384.
[Taniguchi 2014] Taniguchi, M.; Matsuhashi, Y.; Abe, T.K.; Ishiyama, Y.; Saitoh, E.; Kato, T.; Ochiai, A.; Tanaka, T. Contribution of cationic amino acids toward the inhibition of Arg-specific cysteine proteinase (Arg-gingipain) by the antimicrobial dodecapeptide, CL(14-25), from rice protein (2014), Biopolymers, 102, 379-389.
[Taiyoji 2013] Taiyoji, M.; Yamanaka, T.; Tsuno, T.; Ohtsubo, S. Potential value of a rice protein extract, containing proteinaceous inhibitors against cysteine proteinases from Porphyromonas gingivalis, for managing periodontal diseases (2013), Biosci. Biotechnol. Biochem., 77, 80-86.
[Jayaprakash 2014] Jayaprakash, K.; Khalaf, H.; Bengtsson, T. Gingipains from Porphyromonas gingivalis play a significant role in induction and regulation of CXCL8 in THP-1 cells (2014), BMC Microbiol., 14, 193.
[Bao 2014] Bao, K.; Belibasakis, G.N.; Thurnheer, T.; Aduse-Opoku, J.; Curtis, M.A.; Bostanci, N. Role of Porphyromonas gingivalis gingipains in multi-species biofilm formation (2014), BMC Microbiol., 14, 258.
[Jung 2015] Jung, Y.J.; Jun, H.K.; Choi, B.K. Contradictory roles of Porphyromonas gingivalis gingipains in caspase-1 activation (2015), Cell. Microbiol., 17, 1304-1319.
[Kataoka 2014] Kataoka, S.; Baba, A.; Suda, Y.; Takii, R.; Hashimoto, M.; Kawakubo, T.; Asao, T.; Kadowaki, T.; Yamamoto, K. A novel, potent dual inhibitor of Arg-gingipains and Lys-gingipain as a promising agent for periodontal disease therapy (2014), FASEB J., 28, 3564-3578.
[Chen 2013] Chen, Y.Y.; Seers, C.A.; Slakeski, N.; Moore, C.; Zhang, L.; Reynolds, E.C. Reversible redox regulation of specificity of Arg-gingipain B in Porphyromonas gingivalis (2013), FEBS Lett., 587, 1275-1280.
[de Diego 2013] de Diego, I.; Veillard, F.T.; Guevara, T.; Potempa, B.; Sztukowska, M.; Potempa, J.; Gomis-Rueth, F.X. Porphyromonas gingivalis virulence factor gingipain RgpB shows a unique zymogenic mechanism for cysteine peptidases (2013), J. Biol. Chem., 288, 14287-14296.
[van der Post 2013] van der Post, S.; Subramani, D.B.; Baeckstroem, M.; Johansson, M.E.; Vester-Christensen, M.B.; Mandel, U.; Bennett, E.P.; Clausen, H.; Dahlen, G.; Sroka, A.; Potempa, J.; Hansson, G.C. Site-specific O-glycosylation on the MUC2 mucin protein inhibits cleavage by the Porphyromonas gingivalis secreted cysteine protease (RgpB) (2013), J. Biol. Chem., 288, 14636-14646.
[Nakayama 2015] Nakayama, M.; Inoue, T.; Naito, M.; Nakayama, K.; Ohara, N. Attenuation of the phosphatidylinositol 3-kinase/Akt signaling pathway by Porphyromonas gingivalis gingipains RgpA, RgpB, and Kgp (2015), J. Biol. Chem., 290, 5190-5202.
[Froehlich 2013] Froehlich, E.; Kantyka, T.; Plaza, K.; Schmidt, K.H.; Pfister, W.; Potempa, J.; Eick, S. Benzamidine derivatives inhibit the virulence of Porphyromonas gingivalis (2013), Mol. Oral Microbiol., 28, 192-203.
[Haraguchi 2014] Haraguchi, A.; Miura, M.; Fujise, O.; Hamachi, T.; Nishimura, F. Porphyromonas gingivalis gingipain is involved in the detachment and aggregation of Aggregatibacter actinomycetemcomitans biofilm (2014), Mol. Oral Microbiol., 29, 131-143.
[Palm 2015] Palm, E.; Khalaf, H.; Bengtsson, T. Suppression of inflammatory responses of human gingival fibroblasts by gingipains from Porphyromonas gingivalis (2015), Mol. Oral Microbiol., 30, 74-85.
[Dou 2015] Dou, Y.; Robles, A.; Roy, F.; Aruni, A.; Sandberg, L.; Nothnagel, E.; Fletcher, H. The roles of RgpB and Kgp in late onset gingipain activity in the vimA-defective mutant of Porphyromonas gingivalis W83 (2015), Mol. Oral Microbiol., 30, 347-360 .
[Pourhajibagher 2017] Pourhajibagher, M.; Bahador, A. In silico identification of a therapeutic target for photo-activated disinfection with indocyanine green Modeling and virtual screening analysis of Arg-gingipain from Porphyromonas gingivalis (2017), Photodiagnosis Photodyn. Ther., 18, 149-154 .